CHO2, phosphatidylethanolamine N-methyltransferase (Saccharomyces cerevisiae S288c)

Lipid-related gene in the LIPID MAPS Proteome Database (LMP007433). Gene ID 853061. UniProt P05374.

Synonyms: PEM1
EC Number: 2.1.1.17
Biophysicochemical Properties: Kinetic parameters: KM=60 uM for S-adenosyl-L-methionine {ECO:0000269 PubMed:2684666}; pH dependence: Optimum pH is 9.9. {ECO:0000269 PubMed:2684666};
Biophysicochemical Properties: Kinetic parameters: KM=60 uM for S-adenosyl-L-methionine ; pH dependence: Optimum pH is 9.9. ;
Catalytic Activity: S-adenosyl-L-methionine + phosphatidylethanolamine = S-adenosyl-L-homocysteine + phosphatidyl-N-methylethanolamine.
Function: Catalyzes the first step in the conversion of phosphatidylethanolamine to phosphatidylcholine during the methylation pathway of phosphatidylcholine biosynthesis. Preferentially converts di-C16:1 substrates. {ECO:0000269 PubMed:15258140, ECO:0000269 PubMed:2684666, ECO:0000269 PubMed:2850468, ECO:0000269 PubMed:3025587, ECO:0000269 PubMed:3066687, ECO:0000269 PubMed:6759124, ECO:0000269 PubMed:6988218}.
Induction: Repressed by myo-inositol and choline
Induction: Repressed by myo-inositol and choline. {ECO:0000269 PubMed:1650774, ECO:0000269 PubMed:1954254}.
Pathway: Phospholipid metabolism; phosphatidylcholine biosynthesis.
Similarity: Belongs to the class VI-like SAM-binding methyltransferase superfamily. CHO2 family
Similarity: Belongs to the class VI-like SAM-binding methyltransferase superfamily. CHO2 family. {ECO:0000305}.
Subcellular Location: Membrane; Multi-pass membrane protein.
KEGG pathways: Glycerophospholipid metabolism; Metabolic pathways; Phosphatidylcholine (PC) biosynthesis, PE => PC
BioCyc pathways: phosphatidylcholine biosynthesis V
GO function: phosphatidylethanolamine N-methyltransferase activity (IDA)
GO process: phosphatidylcholine biosynthetic process (IDA)
GO component: integral component of membrane (IEA)
Domains: Phosphatid-EA_MeTrfase_fun; Phospholipid methyltransferase